Curated chemical-gene interactions, Comparative Toxicogenomics Database
Organism: Mus musculus

The compound results in decreased expression of protein:
- Cdk2, Tial1 (PMID 15642166)

The compound results in increased activity of protein:
- Casp3 (PMID 15642166)

The compound results in increased expression of protein:
- Cdkn1a (PMID 15642166)

The compound affects the expression of protein:
- Trp53 (PMID 15642166)

Compound: 2-aziridin-1-yl-3-((2-((2-(3-aziridin-1-yl-1,4-dioxo-1,4-dihydronaphthalen-2-yl)thio)ethoxy)ethyl)thio)naphthoquinone (MeSH C507359)
